# Aristolochene <=> PR-toxin
KEGG reaction R03798

Equation:
Aristolochene <=> PR-toxin

Compounds:
- Aristolochene (C02004, C15H24)
- PR-toxin (C06079, C17H20O6)

Pathways:
- Sesquiterpenoid and triterpenoid biosynthesis (map00909)

Comment:
- multi-step reaction
- incomplete reaction
